Kinetic measurements of one enzymatic reaction
Homo sapiens: 3beta-hydroxy-Delta5-steroid dehydrogenase (EC 1.1.1.145), HSD3B1 (P14060). Source: Structure/function relationships responsible for coenzyme specificity and the isomerase activity of human type 1 3beta-Hydroxysteroid Dehydrogenase/Isomerase (PMID 12832414).
  - forward direction
  values for mutant D36A/K37R, pH 7.4, 27.0 °C: Km(NADP+) 2.06e-05 M, Km(3beta-Hydroxyandrost-5-en-17-one) 4.8e-06 M, kcat(NADP+) 0.02167 s^-1, kcat(3beta-Hydroxyandrost-5-en-17-one) 0.01833 s^-1
Mesocricetus auratus: 11beta-hydroxysteroid dehydrogenase (EC 1.1.1.146), HSD11B1 (Q6R0J2). Source: Purification and characterization of hamster liver microsomal 7alpha-hydroxycholesterol dehydrogenase. Similarity to type I 11beta-hydroxysteroid dehydrogenase (PMID 9632680).
  - forward direction; tissue liver

Reaction: NADP+ + 3beta-Hydroxyandrost-5-en-17-one <-> H+ + NADPH + Androst-5-ene-3,17-dione (SABIO-RK)
MetaNetX Reaction: MNXR133537